Caption: Synthetic routes for C1-feedstock assimilation. (A) Synthetic routes of the formyl-CoA elongation (FORCE) pathways. (B) Two strain co-culture system using the FORCE pathways. (C) A synthetic CO2 fixation pathway, the POAP cycle. Enzymes: HACL, 2-hydroxyacyl-CoA lyase; PYC, pyruvate carboxylase; OAH, oxaloacetate acetylhydrolase; ACS, acetate-CoA ligase, and PFOR, pyruvate synthase. Cofactors: FDred, reduced ferredoxins.
Paper: Microbial Utilization of Next-Generation Feedstocks for the Biomanufacturing of Value-Added Chemicals and Food Ingredients. Congqiang Zhang, et al. Front Bioeng Biotechnol. 2022;10:874612. PMC9035589, F8
Pathway figure: Microbial Utilization of Next-Generation Feedstocks for the Biomanufacturing of Value-Added Chemicals and Food Ingredients
